Organism: Homo sapiens

Ligands in cell-cell communication lists:
1. MET (Hepatocyte growth factor receptor): listed by Cellinker (via LIANA)

Receptor: MUC20
Protein name: Mucin-20